Abhd6 (Monoacylglycerol lipase ABHD6, Q8R2Y0), Mus musculus
===========================================================

Lipid metabolism enzyme curated in SwissLipids (SLP:000001860). Curated reactions: 4.

- 1-(9Z)-octadecenoylglycerol + H2O => H+ + glycerol + (9Z)-octadecenoate [RHEA:38488]
- 1 (S,S)-3-(9Z-octadecenoyl)-sn-glycero-1-phospho-(3'-(9Z-octadecenoyl)-1'-sn-glycerol) + 1 H2O => 1 (S,S)-3-(9Z-octadecenoyl)-sn-glycero-1-phospho-(1'-sn-glycerol) + 1 H+ + 1 (9Z)-octadecenoate [RHEA:55713]
- 1 (S,S)-2-(9Z-octadecenoyl)-sn-glycero-1-phospho-(2'-(9Z-octadecenoyl)-1'-sn-glycerol) + 1 H2O => 1 H+ + 1 (S,S)-2-(9Z-octadecenoyl)-sn-glycero-1-phospho-(1'-sn-glycerol) + 1 (9Z)-octadecenoate [RHEA:55717]
- 1 H2O + 1 (R,R)-2-(9Z-octadecenoyl)-sn-glycero-3-phospho-(2'-(9Z-octadecenoyl)-3'-sn-glycerol) => 1 (R,R)-2-(9Z-octadecenoyl)-sn-glycero-3-phospho-(3'-sn-glycerol) + 1 (9Z)-octadecenoate + 1 H+ [RHEA:55805]